Relations of Homo sapiens ZNF536 in Comparative Toxicogenomics Database, through Pathway Commons
Gene-to-gene relations here were derived automatically, often by joining two papers through a shared chemical. They need not mean that one gene acts on the other.

ZNF536 is affected by 2-methylcholine [PMID 21179406]; CGP 52608 [PMID 28238834]; S-(1,2-dichlorovinyl)-L-cysteine [PMID 35811015]; aflatoxin B1 [PMID 30157460]; benzo[a]pyrene [PMID 27901495, 30157460]; ethylparaben [PMID 37690743]; lipopolysaccharide [PMID 35811015]; sunitinib [PMID 31533062]; tunicamycin [PMID 22378314]; valproic acid [PMID 29154799].
ZNF536 is in a complex with RORA.